Arginine and Proline Metabolism in Escherichia coli 536
Subsystem of iECP_1309, a genome-scale metabolic model of Escherichia coli 536. It holds 41 reactions and 39 genes.

1. Acetylornithine deacetylase, EC 3.5.1.16, 3.5.1.14
   N2-Acetyl-L-ornithine + H2O → Acetate + Ornithine  (cytosol)
   Genes: ECP_4170

2. Ornithine carbamoyltransferase, EC 2.1.3.3
   Carbamoyl phosphate + Ornithine ⇌ L-Citrulline + H+ + Phosphate  (cytosol)
   Genes: argI

3. Argininosuccinate synthase, EC 6.3.4.5
   L-Aspartate + ATP + L-Citrulline → AMP + N(omega)-(L-Arginino)succinate + H+ + Diphosphate  (cytosol)
   Genes: ECP_3259

4. Argininosuccinate lyase, EC 4.3.2.1
   N(omega)-(L-Arginino)succinate ⇌ L-Arginine + Fumarate  (cytosol)
   Genes: ECP_4173

5. Arginine succinyltransferase, EC 2.3.1.109
   L-Arginine + Succinyl-CoA → CoA + H+ + N2-Succinyl-L-arginine  (cytosol)
   Genes: ECP_1693

6. Succinylarginine dihydrolase, EC 3.5.3.23
   2 H2O + 2 H+ + N2-Succinyl-L-arginine → CO2 + 2 Ammonium + N2-Succinyl-L-ornithine  (cytosol)
   Genes: ECP_1691

7. Succinylornithine transaminase, EC 2.6.1.81
   2-Oxoglutarate + N2-Succinyl-L-ornithine → L-Glutamate + N2-Succinyl-L-glutamate 5-semialdehyde  (cytosol)
   Genes: ECP_1694

8. N-acetylglutamate synthase, EC 2.3.1.1
   Acetyl-CoA + L-Glutamate → N-Acetyl-L-glutamate + CoA + H+  (cytosol)
   Genes: ECP_2830

9. Acetylglutamate kinase, EC 2.7.2.8
   N-Acetyl-L-glutamate + ATP → N-Acetyl-L-glutamyl 5-phosphate + ADP  (cytosol)
   Genes: ECP_4172

10. N-acetyl-g-glutamyl-phosphate reductase, EC 1.2.1.38
   N-Acetyl-L-glutamate 5-semialdehyde + NADP+ + Phosphate ⇌ N-Acetyl-L-glutamyl 5-phosphate + H+ + NADPH  (cytosol)
   Genes: ECP_4171

11. Acetylornithine transaminase, EC 2.6.1.11
   N2-Acetyl-L-ornithine + 2-Oxoglutarate ⇌ N-Acetyl-L-glutamate 5-semialdehyde + L-Glutamate  (cytosol)
   Genes: ECP_1694 or ECP_3450

12. N-acetylornithine deacetylase
   N-Acetyl-L-glutamate 5-semialdehyde + H2O → Acetate + L-Glutamate 5-semialdehyde  (cytosol)
   Genes: ECP_4170

13. L-glutamate 5-semialdehyde dehydratase (spontaneous)
   L-Glutamate 5-semialdehyde → 1-Pyrroline-5-carboxylate + H2O + H+  (cytosol)
   Genes: none (spontaneous)

14. 1-pyrroline-5-carboxylate dehydrogenase, EC 1.5.1.12, 1.2.1.88
   1-Pyrroline-5-carboxylate + 2 H2O + NAD+ → L-Glutamate + H+ + NADH  (cytosol)
   Genes: ECP_1013

15. Glutamate 5-kinase, EC 2.7.2.11
   ATP + L-Glutamate → ADP + L-Glutamate 5-phosphate  (cytosol)
   Genes: ECP_0271

16. Glutamate-5-semialdehyde dehydrogenase, EC 1.2.1.41
   L-Glutamate 5-phosphate + H+ + NADPH → L-Glutamate 5-semialdehyde + NADP+ + Phosphate  (cytosol)
   Genes: ECP_0272

17. 2-keto-4-methylthiobutyrate transamination, EC 2.6.1.57, 2.6.1.5
   2-keto-4-methylthiobutyrate + L-Glutamate → 2-Oxoglutarate + L-Methionine  (cytosol)
   Genes: ECP_4273

18. 4-aminobutyrate transaminase, EC 2.6.1.19
   4-Aminobutanoate + 2-Oxoglutarate → L-Glutamate + Succinic semialdehyde  (cytosol)
   Genes: ECP_2625

19. Gamma-hydroxybutyrate dehydrogenase (NADH), EC 1.1.1.61
   H+ + NADH + Succinic semialdehyde ⇌ Gamma-hydroxybutyrate + NAD+  (cytosol)
   Genes: ECP_4088

20. Succinate-semialdehyde dehydrogenase (NAD), EC 1.2.1.16, 1.2.1.24
   H2O + NAD+ + Succinic semialdehyde → 2 H+ + NADH + Succinate  (cytosol)
   Genes: ECP_1509

21. Succinate-semialdehyde dehydrogenase (NADP), EC 1.2.1.79, 1.2.1.16
   H2O + NADP+ + Succinic semialdehyde → 2 H+ + NADPH + Succinate  (cytosol)
   Genes: ECP_2624 or ECP_1509

22. Putrescine Transaminase, EC 2.6.1.29, 2.6.1.82
   2-Oxoglutarate + Putrescine → 4-Aminobutanal + L-Glutamate  (cytosol)
   Genes: ECP_3163

23. Aminobutyraldehyde dehydrogenase, EC 1.2.1.19, 1.2.1.3, 1.2.1.-
   4-Aminobutanal + H2O + NAD+ → 4-Aminobutanoate + 2 H+ + NADH  (cytosol)
   Genes: ECP_1446

24. Pyrroline-5-carboxylate reductase, EC 1.5.1.2
   1-Pyrroline-5-carboxylate + 2 H+ + NADPH → NADP+ + L-Proline  (cytosol)
   Genes: ECP_0445

25. Proline dehydrogenase, EC 1.5.-.-, 1.5.99.8
   FAD + L-Proline → 1-Pyrroline-5-carboxylate + FADH2 + H+  (cytosol)
   Genes: ECP_1013

26. Succinylglutamic semialdehyde dehydrogenase, EC 1.2.1.71
   H2O + NAD+ + N2-Succinyl-L-glutamate 5-semialdehyde → 2 H+ + NADH + N2-Succinyl-L-glutamate  (cytosol)
   Genes: ECP_1692

27. Succinylglutamate desuccinylase, EC 3.5.1.96
   H2O + N2-Succinyl-L-glutamate → L-Glutamate + Succinate  (cytosol)
   Genes: ECP_1690

28. Arginine decarboxylase, EC 4.1.1.19
   L-Arginine + H+ → Agmatine + CO2  (cytosol)
   Genes: ECP_4360

29. Agmatinase, EC 3.5.3.11
   Agmatine + H2O → Putrescine + Urea  (cytosol)
   Genes: ECP_2931

30. Spermidine synthase, EC 2.5.1.16
   S-Adenosylmethioninamine + Putrescine → 5-Methylthioadenosine + H+ + Spermidine  (cytosol)
   Genes: ECP_0128

31. Methylthioadenosine nucleosidase, EC 3.2.2.9, 3.2.2.16
   5-Methylthioadenosine + H2O → 5-Methylthio-D-ribose + Adenine  (cytosol)
   Genes: ECP_0169

32. Glutathionylspermidine synthetase, EC 6.3.1.8, 6.3.1.9
   ATP + Reduced glutathione + Spermidine → ADP + Glutathionylspermidine + H+ + Phosphate  (cytosol)
   Genes: ECP_3073

33. Glutathionylspermidine amidase, EC 3.5.1.-, 3.5.1.78
   Glutathionylspermidine + H2O → Reduced glutathione + Spermidine  (cytosol)
   Genes: ECP_3073

34. Spermidine acetyltransferase, EC 2.3.1.57
   Acetyl-CoA + Spermidine → N1-Acetylspermidine + CoA + H+  (cytosol)
   Genes: ECP_1532

35. Spermidine acetyltransferase (N8), EC 2.6.1.29, 2.3.1.57
   Acetyl-CoA + Spermidine → CoA + H+ + N8-Acetylspermidine  (cytosol)
   Genes: ECP_1532

36. Ornithine Decarboxylase, EC 4.1.1.17
   H+ + Ornithine → CO2 + Putrescine  (cytosol)
   Genes: ECP_2959

37. Adenosylmethionine decarboxylase, EC 4.1.1.50
   S-Adenosyl-L-methionine + H+ → S-Adenosylmethioninamine + CO2  (cytosol)
   Genes: ECP_0127

38. Aminopropylcadaverine synthase, EC 2.5.1.16
   1,5-Diaminopentane + S-Adenosylmethioninamine → 5-Methylthioadenosine + H+ + N-3-aminopropyl-1,5-diaminopentane  (cytosol)
   Genes: ECP_0128

39. Aminopeptidase (pro-gly)
   H2O + L-Prolinylglycine → Glycine + L-Proline  (cytosol)
   Genes: ECP_4509 or ECP_0266 or ECP_2528 or ECP_0944

40. Carbamoyl-phosphate synthase (glutamine-hydrolysing), EC 6.3.5.5
   2 ATP + L-Glutamine + H2O + Bicarbonate → 2 ADP + Carbamoyl phosphate + L-Glutamate + 2 H+ + Phosphate  (cytosol)
   Genes: ECP_0031 and ECP_0032

41. Arginine decarboxylase, EC 4.1.1.19
   L-Arginine + H+ → Agmatine + CO2  (periplasm)
   Genes: ECP_2933